Automatic matches of the figure's words to Homo sapiens gene names (unchecked): SLC7A11, TLR4, RELA

Caption: A simplified model depicting SLC7A11 regulation of ferroptosis in M1 macrophages. LPS activates the TLR4-induced NF-κB pathway and upregulates SLC7A11 expression. SLC7A11 in turn promotes cystine uptake and glutathione (GSH) biosynthesis, thereby counteracting lipid peroxidation and ferroptosis
Paper: The NF-κB-SLC7A11 axis regulates ferroptosis sensitivity in inflammatory macrophages. Mengjie Yang, et al. Cell Insight. 2025 Aug;4(4). PMC12268560, F5
Pathway figure: Simplified model depicting SLC7A11 regulation of ferroptosis in M1 macrophages
